NMDA receptor_2C
Type: complex
Organism: Homo sapiens
Identifier: SIGNOR-C349
Members: GRIN1, GRIN2C

Curated causal relations that act on it:
- D-serine (small molecule) up-regulates the activity of NMDA receptor_2C (complex) by chemical activation.
  Evidence (PMID 12393813; Homo sapiens, astroglial cell): D-serine acts in concert with L-glutamate (triangles) to activate NMDA receptors D-serine released from astrocytes seems to be an endogenous ligand of the N-methyl-D-aspartate (NMDA) receptor (3, 8). Depletion of endogenous D-serine in slices and cultured cells strongly diminishes NMDA receptor responses measured biochemically and electrophysiologically
- glutamic acid (small molecule) up-regulates the activity of NMDA receptor_2C (complex) by chemical activation.
  Evidence (PMID 12871085; Homo sapiens): The NMDA receptor, a ligand-gated ion channel composed of the NR1 and NR2 subunits, is located mainly at synapses of CNS neurons. Each receptor has two binding sites for glycine and two binding sites for glutamate
- DLG3 (MAGUK scaffold protein DLG3) up-regulates the activity of NMDA receptor_2C (complex) by relocalization.
  Evidence (PMID 32904533; central nervous system): DLG3 plays a critical role in clustering of NMDA receptors at excitatory synapses.
- GRIN1 (Glutamate receptor ionotropic, NMDA 1) is a component of NMDA receptor_2C (complex).
  Evidence (PMID 12871085; Homo sapiens, neuron): The NMDA receptor, a ligand-gated ion channel composed of the NR1 and NR2 subunits, is located mainly at synapses of CNS neurons. The NMDA receptor subtypes are encoded by three gene families that process mRNA transcripts to yield six distinct subunits (NR1, NR2A-2D, NR3A). Receptors are thought to be tetrameric complexes of two NR1 and two NR2 subunits
- GRIN2C (Glutamate receptor ionotropic, NMDA 2C) is a component of NMDA receptor_2C (complex).
  Evidence (PMID 12871085; Homo sapiens, neuron): The NMDA receptor, a ligand-gated ion channel composed of the NR1 and NR2 subunits, is located mainly at synapses of CNS neurons. The NMDA receptor subtypes are encoded by three gene families that process mRNA transcripts to yield six distinct subunits (NR1, NR2A-2D, NR3A). Receptors are thought to be tetrameric complexes of two NR1 and two NR2 subunits